Curated chemical-gene interactions, Comparative Toxicogenomics Database
Organism: Homo sapiens

Interactions in context:
- the compound inhibits the reaction [SLC22A2 protein results in increased uptake of 4-(4-dimethylaminostyryl)-1-methylpyridinium] (PMID 21599003)

Compound: Hyoscyamine (MeSH D064692)
